Pathway figure: EBPR metabolic map inferred from the Accumulibacter clade IIA genome, adapted from )
Paper: Microbiology of ‘Candidatus Accumulibacter’ in activated sludge. Shaomei He, et al. Microb Biotechnol. 2011 Sep;4(5):603-619. PMC3819010, F2
Automatic matches of the figure's words to Homo sapiens gene names (unchecked): GPI, ATR, PDC, ADK, MMD

Caption: EBPR metabolic map inferred from the Accumulibacter clade IIA genome, adapted from ). Abbreviations: acs, acetyl‐CoA synthase; ackA, acetate kinase A; pta, phosphotransacetylase; GPI, glucose‐6‐phosphate isomerase; EMP, Embden–Meyerhof–Parnas pathway; PyrS, pyruvate synthase; PDC, pyruvate dehydrogenase complex; phaA, acetyl‐CoA acetyl transferase; phaB, acetoacetyl‐CoA reductase; phaC, PHA synthase; phaZ, PHA depolymerase; CS, citrate synthase; acn, aconitase; IDH, isocitrate dehydrogenase; OGDC, 2‐oxoglutarate dehydrogenase; SCS, succinyl‐CoA synthetase; SDH, succinate dehydrogenase; fumC, fumarase C; MalDH, malate dehydrogenase; ICL, isocitrate lyase; MalS, malate synthase; MDH (OA dec), malate dehydrogenase (oxaloacetate‐decarboxylating); FRD, fumarate reductase; MCM, methylmalonyl‐CoA mutase; PPC, propionyl‐CoA carboxylase; MMD, methylmalonyl‐CoA decarboxylase; F‐ATPase, F0F1‐type ATP synthase; V‐ATPase, Archaeal/vacuolar‐type H+‐ATPase; ppk1, polyphosphate kinase 1; adk, adenylate kinase; pap, polyP‐AMP phosphotransferase; ppx, exopolyphosphatase; NIR, nitrite reductase; NOR, nitric oxide reductase; NOS, nitrous oxide reductase.
